Reaction: H2O + Benzyloxycarbonyl-Gly-Leu-Gly <-> Benzyloxycarbonyl-Gly + L-Leucylglycine (SABIO-RK)
MetaNetX Reaction: MNXR132384

Bacillus thermoproteolyticus: thermolysin (EC 3.4.24.27), npr (P00800). Source: Thermolysin: kinetic study with oligopeptides (PMID 4993757).
  - H2O + Benzyloxycarbonyl-Gly-Leu-Gly => L-Leucylglycine + Benzyloxycarbonyl-Gly; rate law Michaelis-Menten; pH 7, 40 °C; kcat/Km(Benzyloxycarbonyl-Gly-Leu-Gly) 6100 M^-1 s^-1, concentration(Benzyloxycarbonyl-Gly-Leu-Gly) 0 to 0.025 M, Km(Benzyloxycarbonyl-Gly-Leu-Gly) 0.0108 M, concentration(unknown compound) 0.0004 mg/ml, kcat 65.4 s^-1